Pathway: phospholipid metabolism
Organism: Pelobacter propionicus (strain DSM 2379 / NBRC 103807 / OttBd1)

Class: Lipid metabolism

Member: Phosphate acyltransferase, gene plsX (Ppro_1741), UniProt A1APT3, EC 2.3.1.274
  a fatty acyl-[ACP] + phosphate = an acyl phosphate + holo-[ACP] [RHEA:42292]
  Location: Cytoplasm
  Evidence for the pathway: by sequence model
